Pathway figure: Mammalian target of rapamycin (mTORC1) induces parathyroid cell proliferation in secondary hyperparathyroidism (SHP) through ribosomal protein S6 (rpS6) phosphorylation
Paper: Parathyroid Cell Proliferation in Secondary Hyperparathyroidism of Chronic Kidney Disease. Tally Naveh-Many, et al. Int J Mol Sci. 2020 Jun;21(12):4332. PMC7352987, F4
Possible Homo sapiens genes, matched automatically to the figure's text: EGFR, MAPK14, MAPK3, MAPK8, MAPK11, MAPK13, MAPK12, MAPK1, MAPK9, MAPK10, MAK, RPTOR, MTOR, RPS6KB1, EIF4EBP1, RPS6, EIF4E

Caption: Mammalian target of rapamycin (mTORC1) induces parathyroid cell proliferation in secondary hyperparathyroidism (SHP) through ribosomal protein S6 (rpS6) phosphorylation. The mTORC1 pathway is activated in the parathyroids of rats and mice with CKD-induced SHP. Activated mTORC1 phosphorylates S6 kinase 1 (S6K1) that then phosphorylates rpS6 to induce parathyroid cell proliferation. mTORC1 also disinhibits eukaryotic translation initiation factor-4E (eIF-4E). Rapamycin decreases parathyroid cell proliferation in SHP by inhibiting mTORC1 and by reducing rpS6 activation. High levels of parathyroid epidermal growth factor receptor (EFGR) in SHP activates mTORC1 through mitogen-activated protein kinase (MAPK). The mTORC1 and EGFR pathways may act together to stimulate parathyroid cell proliferation in SHP. P designates protein phosphorylation, the effect of eIF-4E has not been determined (?), the dashed line indicates the suggested effect of MAPK on mTORC1 in the parathyroid cell. Adapted with permission from the Journal of the American Society of Nephrology [].
